PTF1A: pathway-derived functional interactions
Reactome functional interaction network. Organism: Homo sapiens.

PTF1A is functionally linked, without direction, to [same complex, shared input] HES1.